SEED subsystem: Calvin-Benson cycle

A scenario is the conversion of a defined substrate into a defined product. Each reaction list is pooled over the scenarios named above it and their alternative paths, so a single conversion may use only some of its reactions.

Scenario: Glyceraldehyde3P to Ribulose15BP
  H2O + D-fructose-1,6-bisphosphate => Phosphate + D-fructose-6-phosphate (EC 3.1.3.11)
  D-fructose-6-phosphate + Glyceraldehyde3-phosphate <=> D-Xylulose5-phosphate + D-Erythrose4-phosphate (EC 2.2.1.1)
  Sedoheptulose 1,7-bisphosphate <=> Glycerone-phosphate + D-Erythrose4-phosphate (EC 4.1.2.-, 4.1.2.13)
  D-fructose-1,6-bisphosphate <=> Glycerone-phosphate + Glyceraldehyde3-phosphate (EC 4.1.2.13)
  Glyceraldehyde3-phosphate <=> Glycerone-phosphate (EC 5.3.1.1)
  H2O + Sedoheptulose 1,7-bisphosphate => Phosphate + Sedoheptulose7-phosphate (EC 3.1.3.11, 3.1.3.37)
  Glyceraldehyde3-phosphate + Sedoheptulose7-phosphate <=> ribose-5-phosphate + D-Xylulose5-phosphate (EC 2.2.1.1)
  ribose-5-phosphate <=> D-Ribulose5-phosphate (EC 5.3.1.6)
  ATP + D-Ribulose5-phosphate <=> ADP + H+ + D-Ribulose 1,5-bisphosphate (EC 2.7.1.19)
  H2O + CO2 + D-Ribulose 1,5-bisphosphate <=> 2 H+ + 2 3-Phosphoglycerate (EC 4.1.1.39)
  ATP + 3-Phosphoglycerate <=> ADP + 1,3-Bisphospho-D-glycerate (EC 2.7.2.3)
  NAD + Phosphate + Glyceraldehyde3-phosphate <=> NADH + H+ + 1,3-Bisphospho-D-glycerate (EC 1.2.1.12, 1.2.1.59)
  NADP + Phosphate + Glyceraldehyde3-phosphate <=> NADPH + H+ + 1,3-Bisphospho-D-glycerate (EC 1.2.1.13, 1.2.1.59)
  D-Ribulose5-phosphate <=> D-Xylulose5-phosphate (EC 5.1.3.1)

Scenario: Ribulose15BP to Glyceraldehyde3P (3 paths)
  H2O + D-fructose-1,6-bisphosphate => Phosphate + D-fructose-6-phosphate (EC 3.1.3.11)
  Glyceraldehyde3-phosphate <=> Glycerone-phosphate (EC 5.3.1.1)
  Sedoheptulose 1,7-bisphosphate <=> Glycerone-phosphate + D-Erythrose4-phosphate (EC 4.1.2.-, 4.1.2.13)
  ribose-5-phosphate <=> D-Ribulose5-phosphate (EC 5.3.1.6)
  ATP + D-Ribulose5-phosphate <=> ADP + H+ + D-Ribulose 1,5-bisphosphate (EC 2.7.1.19)
  H2O + CO2 + D-Ribulose 1,5-bisphosphate <=> 2 H+ + 2 3-Phosphoglycerate (EC 4.1.1.39)
  ATP + 3-Phosphoglycerate <=> ADP + 1,3-Bisphospho-D-glycerate (EC 2.7.2.3)
  NAD + Phosphate + Glyceraldehyde3-phosphate <=> NADH + H+ + 1,3-Bisphospho-D-glycerate (EC 1.2.1.12, 1.2.1.59)
  NADP + Phosphate + Glyceraldehyde3-phosphate <=> NADPH + H+ + 1,3-Bisphospho-D-glycerate (EC 1.2.1.13, 1.2.1.59)
  H2O + Sedoheptulose 1,7-bisphosphate => Phosphate + Sedoheptulose7-phosphate (EC 3.1.3.11, 3.1.3.37)
  D-Ribulose5-phosphate <=> D-Xylulose5-phosphate (EC 5.1.3.1)